# Gestonorone caproate (JAN/USAN)
KEGG drug D01159
Also called: Depostat (TN)

Properties
  Formula: C26H38O4
  Exact mass: 414.2770
  Mol weight: 414.58

Efficacy
  Prostatic hyperplasia treatment, Progesterone receptor agonist

Targets
  NR3C3 (PGR)

Pathways of the targets
  Oocyte meiosis (hsa04114)
  Progesterone-mediated oocyte maturation (hsa04914)
  Estrogen signaling pathway (hsa04915)

Interactions
  Drug interaction

Class
  Hormonal agent
  DG02004  Progesterone
  DG01666  Progesterone receptor agonist

Classification
  Anatomical Therapeutic Chemical (ATC) classification > G GENITO URINARY SYSTEM AND SEX HORMONES > G03 SEX HORMONES AND MODULATORS OF THE GENITAL SYSTEM > G03D PROGESTOGENS > G03DA Pregnen (4) derivatives > G03DA01 Gestonorone
  Anatomical Therapeutic Chemical (ATC) classification > L ANTINEOPLASTIC AND IMMUNOMODULATING AGENTS > L02 ENDOCRINE THERAPY > L02A HORMONES AND RELATED AGENTS > L02AB Progestogens > L02AB03 Gestonorone
  Therapeutic category of drugs in Japan > 2  Agents affecting individual organs > 24  Hormones > 247  Estrogen and progesterone preparations > 2479  Others
  Drug groups > Hormonal agent > DG02004  Progesterone
  Drug groups > Hormonal agent > DG01666  Progesterone receptor agonist
  Drug classes > Endocrine and hormonal agent > DG02004  Progesterone
  Target-based classification of drugs > Nuclear receptors > Estrogen like receptors > 3-Ketosteroid receptor > NR3C3 (PGR)

Comment
  Progestin
  Therapeutic category: 2479
  ATC code: G03DA01 L02AB03
  Product: D01159<JP>

Cross-references
  CAS: 1253-28-7
  PubChem: 7848222
  LigandBox: D01159
  NIKKAJI: J7.475F
